MAC (Membrane Attack Complex)

Organism: Homo sapiens

Reactions it takes part in:
Complement component C9 + [Complement component C8 :C5,C6,C7 convertase] => MAC (Membrane Attack Complex)

Regulation:
Complement C5b activates (+) MAC (Membrane Attack Complex)

Subunits:
Complement component C6 (C6, UniProt P13671). Constituent of the membrane attack complex (MAC) that plays a key role in the innate and adaptive immune response by forming pores in the plasma membrane of target cells.
Complement component C7 (C7, UniProt P10643). Constituent of the membrane attack complex (MAC) that plays a key role in the innate and adaptive immune response by forming pores in the plasma membrane of target cells. C7 serves as a membrane anchor.
Complement component C8 alpha chain (C8A, UniProt P07357). Constituent of the membrane attack complex (MAC) that plays a key role in the innate and adaptive immune response by forming pores in the plasma membrane of target cells. C8A inserts into the target membrane, but does not form pores by itself.
Complement component C9 (C9, UniProt P02748). Constituent of the membrane attack complex (MAC) that plays a key role in the innate and adaptive immune response by forming pores in the plasma membrane of target cells (PubMed:9634479, PubMed:9212048, PubMed:26841934). C9 is the pore-forming subunit of the MAC (PubMed:4055801, PubMed:26841934).
Complement C5b (C5, UniProt P01031). Activation of C5 by a C5 convertase initiates the spontaneous assembly of the late complement components, C5-C9, into the membrane attack complex. C5b has a transient binding site for C6. The C5b-C6 complex is the foundation upon which the lytic complex is assembled.